Organism: Homo sapiens

Regulation collected from pathway and interaction resources:
1. hsa-miR-143 targets the mRNA of [this gene product] [ncRDeathDB; PMID 25596532]
2. hsa-miR-143* targets the mRNA of [this gene product] [ncRDeathDB; PMID 25596532]
3. hsa-miR-92a-3p targets the mRNA of [this gene product] [miRTarBase; PMID 23622248]

Intercellular roles and location: intracellular, transmembrane

Target: OSBPL8
Identifier: Q9BZF1
Protein name: Oxysterol-binding protein-related protein 8